Relations of Homo sapiens LINC00106 in Comparative Toxicogenomics Database, through Pathway Commons

LINC00106 is affected by 2,2',5,5'-tetrachlorobiphenyl [PMID 36804509]; BKM120 [PMID 36139627]; aristolochic acid A [PMID 33212167]; sotorasib [PMID 36139627]; trametinib [PMID 36139627].